EC 1.14.11.12: gibberellin-44 dioxygenase (BRENDA)
Synonyms: (gibberellin-44),2-oxoglutarate:oxygen oxidoreductase, GA20ox, GA44 oxidase, gibberellin 20 oxidase, gibberellin A44 oxidase, gibberellin-44-dioxygenase, oxygenase, gibberellin A44 di-
KEGG pathways: Biosynthesis of secondary metabolites; Diterpenoid biosynthesis
MetaCyc pathways: gibberellin biosynthesis I (non C-3, non C-13 hydroxylation); gibberellin biosynthesis III (early C-13 hydroxylation)

Gilmour, S.J.; Bleecker, A.B.; Zeevaart, J.A.D. Partial purification of gibberelin oxidases from spinach leaves (1987), Plant Physiol., 85, 87-90.
Organisms: Spinacia oleracea
Natural substrates and products: gibberellin 44 + 2-oxoglutarate + O2 -> gibberellin 19 + succinate + CO2
Metals and ions: Fe2+ (required)
Specific activity: 0.003 µmol/min/mg
Source tissue: leaf
Molecular weight: 381000 Da (gel filtration, HPLC)
pH optimum: 8
Temperature optimum: 30 °C (assay at)
Names used: GA44 oxidase

Cheng, W.H.; Chiang, M.H.; Hwang, S.G.; Lin, P.C. Antagonism between abscisic acid and ethylene in Arabidopsis acts in parallel with the reciprocal regulation of their metabolism and signaling pathways (2009), Plant Mol. Biol., 71, 61-80.
Organisms: Arabidopsis thaliana
Protein: GA20OX2 (Q39111) (different mutants: mutations in genes involved in the ethylene signal transduction pathway and a mutation at the start of exon 2)
Activators (+): about 4.7fold enhanced expression in Arabidopsis thaliana mutant aba2 with a mutation at the the start of exon 2
Source tissue: seedling
Names used: GA20ox; gibberellin 20 oxidase